# ONO-8713
Type: synthetic organic

Targets:
- EP1 receptor [PTGER1] (antagonist; pKi 8.0; human; PMID 10509919)
- EP1 receptor [Ptger1] (antagonist; pKi 9.5; mouse; PMID 10840160)
- EP3 receptor [Ptger3] (agonist, full agonist; pKi 8.5; rat; EP3α isoform; PMID 9537820)
- EP3 receptor [Ptger3] (antagonist; pKi 5.0; mouse; PMID 10840160)